Equation: L-tyrosinal + AMP + diphosphate + NADP(+) = L-tyrosine + NADPH + ATP + H(+)
Left side:
- L-tyrosinal [L-tyrosinal(1+)]: CHEBI:141668; formula C9H12NO2, charge 1; SMILES [NH3+][C@H](C=O)Cc1ccc(O)cc1
- AMP [adenosine 5'-monophosphate(2−)]: CHEBI:456215; formula C10H12N5O7P, charge -2; SMILES Nc1ncnc2c1ncn2[C@@H]1O[C@H](COP(=O)([O-])[O-])[C@@H](O)[C@H]1O
- diphosphate [diphosphate(3−)]: CHEBI:33019; formula HO7P2, charge -3; SMILES O=P([O-])([O-])OP(=O)([O-])O
- NADP(+) [NADP(3−)]: CHEBI:58349; formula C21H25N7O17P3, charge -3; SMILES NC(=O)c1ccc[n+]([C@@H]2O[C@H](COP(=O)([O-])OP(=O)([O-])OC[C@H]3O[C@@H](n4cnc5c(N)ncnc54)[C@H](OP(=O)([O-])[O-])[C@@H]3O)[C@@H](O)[C@H]2O)c1
Right side:
- L-tyrosine [L-tyrosine zwitterion]: CHEBI:58315; formula C9H11NO3, charge 0; SMILES [NH3+][C@@H](Cc1ccc(O)cc1)C(=O)[O-]
- NADPH [NADPH(4−)]: CHEBI:57783; formula C21H26N7O17P3, charge -4; SMILES NC(=O)C1=CN([C@@H]2O[C@H](COP(=O)([O-])OP(=O)([O-])OC[C@H]3O[C@@H](n4cnc5c(N)ncnc54)[C@H](OP(=O)([O-])[O-])[C@@H]3O)[C@@H](O)[C@H]2O)C=CC1
- ATP [ATP(4−)]: CHEBI:30616; formula C10H12N5O13P3, charge -4; SMILES Nc1ncnc2c1ncn2[C@@H]1O[C@H](COP(=O)([O-])OP(=O)([O-])OP(=O)([O-])[O-])[C@@H](O)[C@H]1O
- H(+) [hydron]: CHEBI:15378; formula H, charge 1; SMILES [H+]
Reaction SMILES (left to right): [NH3+][C@H](C=O)CC1=CC=C(O)C=C1.NC1=NC=NC2=C1N=CN2[C@@H]1O[C@H](COP(=O)([O-])[O-])[C@@H](O)[C@H]1O.O=P([O-])([O-])OP(=O)([O-])O.NC(=O)C1=CC=C[N+]([C@@H]2O[C@H](COP(=O)([O-])OP(=O)([O-])OC[C@H]3O[C@@H](N4C=NC5=C4N=CN=C5N)[C@H](OP(=O)([O-])[O-])[C@@H]3O)[C@@H](O)[C@H]2O)=C1>>[NH3+][C@@H](CC1=CC=C(O)C=C1)C(=O)[O-].NC1=NC=NC2=C1N=CN2[C@@H]1O[C@H](COP(=O)([O-])OP(=O)([O-])OP(=O)([O-])[O-])[C@@H](O)[C@H]1O.NC(=O)C1=CN([C@@H]2O[C@H](COP(=O)([O-])OP(=O)([O-])OC[C@H]3O[C@@H](N4C=NC5=C4N=CN=C5N)[C@H](OP(=O)([O-])[O-])[C@@H]3O)[C@@H](O)[C@H]2O)C=CC1.[H+]
Status: approved, chemically balanced.
Specific form of: a carboxylate + NADPH + ATP + H(+) = an aldehyde + AMP + diphosphate + NADP(+) (RHEA:50916)

Enzymes curated in Swiss-Prot (3 proteins, 2 organisms):
- Aspergillus flavus (strain ATCC 200026 / FGSC A1120 / IAM 13836 / NRRL 3357 / JCM 12722 / SRRC 167): lnaA (B8NTZ9; physiological direction right-to-left; experimental; PMID:23281040); lnaA (B8NWW5; physiological direction right-to-left; experimental; PMID:23281040)
- Cladobotryum sp: FrzA (A0A7T8F1L4; physiological direction right-to-left; experimental; PMID:33372776)

Literature: PMID:23281040, PMID:33372776, PMID:27690412

Enzyme classification: EC 1.2.1.101, L-tyrosine reductase
Cross-references: MetaCyc RXN-19914
Rhea entry RHEA:57412.
